recombination protein U
KEGG ortholog K03700
Symbol: recU

Pathways:
* Homologous recombination (map03440)

Functional classification:
* KEGG Orthology (KO) > Brite Hierarchies > Protein families: genetic information processing > DNA repair and recombination proteins
* DNA repair and recombination proteins > Prokaryotic type > DSBR (double strand breaks repair) > HR (homologous recombination) > RecFOR pathway proteins

Genes in model organisms:
* Bacillus subtilis subsp. subtilis 168: recU

Cross-references:
* COG: COG3331

References:
* McGregor N et al. The structure of Bacillus subtilis RecU Holliday junction resolvase and its role in substrate selection and sequence-specific cleavage. Structure 13:1341-51 (2005) doi:10.1016/j.str.2005.05.011
